Aerobic glycerol-3-phosphate dehydrogenase (glpD, b3426, UniProt P13035)

Organism: Escherichia coli K-12 MG1655
EC: 1.1.5.3
Location: Cytoplasm
General function: Involved in oxidoreductase activity
Specific function: Conversion of glycerol 3-phosphate to dihydroxyacetone. Uses molecular oxygen or nitrate as electron acceptor

Pathways
Glycerophospholipid metabolism (ec00564)

Metabolites
Dihydroxyacetone phosphate; FAD; FADH2; Glycerol 3-phosphate; Ubiquinol-8; Ubiquinone-8

Gene Ontology
Component: glycerol-3-phosphate dehydrogenase complex; macromolecular complex; protein complex
Function: catalytic activity; glycerol-3-phosphate dehydrogenase activity; oxidoreductase activity; oxidoreductase activity, acting on CH-OH group of donors; oxidoreductase activity, acting on the CH-OH group of donors, quinone or similar compound as acceptor
Process: alcohol metabolic process; alditol metabolic process; glycerol metabolic process; glycerol-3-phosphate metabolic process; metabolic process; oxidation reduction; polyol metabolic process; small molecule metabolic process

References
PMID 1987111, PMID 9278503, PMID 3045764, PMID 16738553, PMID 3045087